S-Formylglutathione hydrolase
KEGG reaction R00527

[Equation]
S-Formylglutathione + H2O <=> Formate + Glutathione

[Compounds]
  H2O (C00001, H2O)
  Glutathione (C00051, C10H17N3O6S)
  Formate (C00058, CH2O2)
  S-Formylglutathione (C01031, C11H17N3O7S)

[Substrate-product pairs]
  Glutathione / S-Formylglutathione (RC00167)
  Formate / S-Formylglutathione (RC00320)

[Pathways]
  Methane metabolism (map00680)
  Metabolic pathways (map01100)
  Microbial metabolism in diverse environments (map01120)
  Carbon metabolism (map01200)

[Enzymes]
  S-formylglutathione hydrolase (EC 3.1.2.12)

[Orthologs]
  S-formylglutathione hydrolase (frmB, ESD, K01070): human ESD; budding yeast YJL068C; Arabidopsis SFGH; E. coli frmB, yeiG

[Cross-references]
  RHEA: 14964
